# LUT2, lycopene epsilon cyclase (Arabidopsis thaliana)

Lipid-related gene in the LIPID MAPS Proteome Database (LMP010584). Gene ID 835806. UniProt Q38932.

Synonyms: LUTEIN DEFICIENT 2; LYCOPENE EPSILON-CYCLASE
Alternate names: lycopene epsilon cyclase
EC Number: 5.5.1.18
Catalytic Activity: Carotenoid psi-end group = carotenoid epsilon- end group. {ECO:0000269 PubMed:11226339}.
Function: Catalyzes the single epsilon-cyclization reaction which converts lycopene to delta-carotene and neurosporene to alpha- zeacarotene. Required for lutein biosynthesis.
Pathway: Carotenoid biosynthesis; alpha-zeacarotene biosynthesis.
Pathway: Carotenoid biosynthesis; delta-carotene biosynthesis.
Similarity: Belongs to the lycopene cyclase family. {ECO:0000305}.
Subcellular Location: Plastid, chloroplast membrane; Multi-pass membrane protein.
KEGG pathways: Biosynthesis of secondary metabolites; Carotenoid biosynthesis; Metabolic pathways
BioCyc pathways: superpathway of carotenoid biosynthesis
GO function: lycopene epsilon cyclase activity (TAS); oxidoreductase activity, acting on paired donors, with incorporation or reduction of molecular oxygen (IEA)
GO process: carotenoid biosynthetic process (IMP); xanthophyll biosynthetic process (IGI)
GO component: chloroplast (IEA); integral component of membrane (IEA)
Domains: Lycopene cyclase, beta/epsilon; Lycopene cyclase-type, FAD-binding